# dgoR regulon

Organism: Escherichia coli str. K-12 substr. MG1655
Source: Abasy Atlas

Repressed targets (5):
- dgoT (b3691), galactonate transporter: strong evidence
- dgoA (b4477), 2-oxo-3-deoxygalactonate 6-phosphate aldolase: strong evidence
- dgoR (b4479), predicted DNA-binding transcriptional regulator: strong evidence
- dgoK (b3693), 2-dehydro-3-deoxygalactonate kinase: strong evidence
- dgoD (b4478), D-galactonate dehydratase: strong evidence

Regulator gene: b4479, DNA-binding transcriptional regulator DgoR
